Increase, Cell Proliferation leads to Increased, mesotheliomas
Key event relationship 2419, AOP-Wiki
Upstream event: Increase, Cell Proliferation
Downstream event: Increased, mesotheliomas

Part of:
- Frustrated phagocytosis leads to malignant mesothelioma (AOP 409)